Aberrant, Dendritic morphology leads to Decrease of synaptogenesis
Key event relationship 356, AOP-Wiki
Upstream event: Aberrant, Dendritic morphology
Downstream event: Decrease of synaptogenesis

Part of:
- Chronic binding of antagonist to N-methyl-D-aspartate receptors (NMDARs) during brain development induces impairment of learning and memory abilities (AOP 13)

Description:
It is well-established that loss of dendritic spine density and dendrite branch complexity leads to loss of synapse formation. Indeed, huge amount of research has been performed on dendrite arbour, dendritic spines and the molecular components of these structures that led to the elucidation of their role in higher order brain functions, including learning and memory (reviewed in Sjöström et al., 2008).

Biological plausibility:
It has been proved that the appearance of extensive dendritic arbor and new spines coincides with synapse formation (Zito et al., 2004). Zhang and Benson (2001) have investigated the role of actin (the main component of dendritic spines) during the early stages of neuronal development by introducing an actin depolymerization protein named latrunculin A and conducting fluorescent imaging of synapse formation. At the early stages of neuronal development, it has been reported that the depolymerisation of filamentous actin (F-actin) significantly reduces the number of stable synapses and the presence of postsynaptic proteins (PSD-95, neuroligins, and Bassoon). Most importantly, pre- and postsynaptic vesicles needed for synaptogenesis have not been found at contact sites as a result of depolymerisation of F-actin (Zhang and Benson, 2001). Furthermore, synapsin I-deficient neurons have been shown to be unable to form synapses during the first week in culture even after establishing axon-dendritic contacts (Ferreira et al., 1996).

Empirical evidence:
Include consideration of temporal concordance here
Many studies have indicated that synaptogenesis and spine formation happen in any order, meaning that not always synaptogenesis follows the spine formation but it can also happen the other way around (Bhatt et al., 2009; McAllister, 2007; Okabe et al., 2001).
Pb2+: Newborn rats exposed to 10 mg/ml of lead acetate from PND 2 up to PND 20 and 56 demonstrate significant decrease in the spine density as shown in Golgi staining of hippocampal pyramidal neurons of the CA1 region (Kiraly and Jones, 1982). Rat pups from parents exposed to 2 mM PbCl2 3 weeks before mating until their weaning (pre-weaning Pb2+) and weaned pups exposed to 2 mM PbCl2 for 9 weeks (post-weaning Pb2+) were assessed for the number of synapses after Morris water maze (MWM) on PND 91 (Xiao et al., 2014). The number of synapses in pre-weaning Pb2+ group increased significantly, but it was less compared to control group (p<0.05). Similarly, the number of synapses in post-weaning Pb2+ group was less than that of control group, although before MWM the number of synapses was almost the same between post-weaning Pb2+ and control groups. In both pre-weaning Pb2+ and post-weaning Pb2+ groups, synaptic structural parameters such as thickness of postsynaptic density, length of synaptic active zone and synaptic curvature increased whereas width of synaptic cleft decreased compared to controls, suggesting disturbance of synaptic structural plasticity (Xiao et al., 2014).
Pb2+ has been shown to decrease the levels of the vesicular proteins synaptophysin and synaptobrevin in vitro (Neal et al., 2010).

Quantitative understanding:
Is it known how much change in the first event is needed to impact the second?
Are there known modulators of the response-response relationships?
Are there models or extrapolation approaches that help describe those relationships?
No enough data is available to address the questions above.

References:
Bhatt DH, Zhang S, Gan WB. (2009). Dendritic Spine Dynamics. Ann Rev Physiol. 71: 261-282.
Ferreira A, Li L, Chin LS, Greengard P, Kosik KS. (1996) Postsynaptic element contributes to the delay in synaptogenesis in synapsin I-deficient neurons. Mol Cell Neurosci. 8: 286-299.
Kiraly E, Jones DG. (1982) Dendritic spine changes in rat hippocampal pyramidal cells after postnatal lead treatment: A Golgi study. Exp Neurol. 77: 236-239.
McAllister AK. (2007) Dynamic aspects of CNS synapse formation. Ann Rev of Neurosc. 30: 425-450.
Neal AP, Stansfield KH, Worley PF, Thompson RE, Guilarte TR. (2010) Lead exposure during synaptogenesis alters vesicular proteins and impairs vesicular release: Potential role of NMDA receptor-dependent BDNF signaling. Toxicol Sci. 116: 249-263.
Okabe S, Miwa A, Okado H. (2001) Spine formation and correlated assembly of presynaptic and postsynaptic molecules. J Neurosci. 21: 6105-6114.
Sjöström PJ, Rancz EA, Roth A, Häusser M. (2008) Dendritic excitability and synaptic plasticity. Physiol Rev. 88: 769-840.
Xiao Y, Fu H, Han X, Hu X, Gu H, Chen Y, Wei Q, Hu Q. (2014) Role of synaptic structural plasticity in impairments of spatial learning and memory induced by developmental lead exposure in Wistar rats. PLoS One. 23;9(12):e115556.
Zhang W, Benson DL. (2001) Stages of synapse development defined by dependence on F-actin. J Neurosci. 21: 5169-5181.
Zito K, Knott G, Shepherd GM, Shenolikar S, Svoboda K. (2004) Induction of spine growth and synapse formation by regulation of the spine actin cytoskeleton. Neuron 44: 321-334.